Organism: Aspergillus novofumigatus IBT 16806
Core enzymes: NRPS, PT (DMATS)

Genes, in cluster order
- e-anaAT (P174DRAFT_386801; XP_024683987.1): acetyltransferase e-AnaAT
- e-anaPT (P174DRAFT_404100; XP_024683988.1): DMATS-type prenyltransferase e-AnaPT
- e-anaPS (P174DRAFT_404104; XP_024683989.1): nonribosomal peptide synthetase e-AnaPS

References: PMID 29968715, doi:10.1038/s41467-018-04983-2

The cluster makes epi-aszonalenin A (FunBGCs FBGC00340).